Organism: Homo sapiens
Source: Lambert2018, binding domain

Members (202):
1. ADNP, ADNP2, ALX1, ALX3, ALX4, ANHX, ARGFX, ARX, BARHL1, BARHL2, BARX1, BARX2, BSX, CDX1, CDX2, CDX4, CERS2, CERS3, CERS4, CERS5, CERS6, CRX, DBX1, DBX2, DLX1, DLX2, DLX3, DLX4, DLX5, DLX6, DMBX1, DPRX, DRGX, DUX1, DUX3, DUX4, DUXA, EMX1, EMX2, EN1, EN2, ESX1, EVX1, EVX2, GBX1, GBX2, GSC, GSC2, GSX1, GSX2
2. HDX, HESX1, HHEX, HLX, HMBOX1, HMX1, HMX2, HMX3, HNF1A, HNF1B, HOMEZ, HOPX, HOXA1, HOXA10, HOXA11, HOXA13, HOXA2, HOXA3, HOXA4, HOXA5, HOXA6, HOXA7, HOXA9, HOXB1, HOXB13, HOXB2, HOXB3, HOXB4, HOXB5, HOXB6, HOXB7, HOXB8, HOXB9, HOXC10, HOXC11, HOXC12, HOXC13, HOXC4, HOXC5, HOXC6, HOXC8, HOXC9, HOXD1, HOXD10, HOXD11, HOXD12, HOXD13, HOXD3, HOXD4, HOXD8
3. HOXD9, IRX1, IRX2, IRX3, IRX4, IRX5, IRX6, ISL1, ISL2, ISX, LBX1, LBX2, LEUTX, LHX1, LHX2, LHX3, LHX4, LHX5, LHX6, LHX8, LHX9, LMX1A, LMX1B, MEIS1, MEIS2, MEIS3, MEOX1, MEOX2, MIXL1, MKX, MNX1, MSX1, MSX2, NANOG, NANOGNB, NANOGP8, NKX1-1, NKX1-2, NKX2-1, NKX2-2, NKX2-3, NKX2-4, NKX2-5, NKX2-6, NKX2-8, NKX3-1, NKX3-2, NKX6-1, NKX6-2, NKX6-3
4. NOBOX, NOTO, OTP, OTX1, OTX2, PBX1, PBX2, PBX3, PBX4, PDX1, PHOX2A, PHOX2B, PITX1, PITX2, PITX3, PKNOX1, PKNOX2, PROP1, PRRX1, PRRX2, RAX, RAX2, RHOXF1, RHOXF2, RHOXF2B, SEBOX, SHOX, SHOX2, SIX1, SIX2, SIX3, SIX4, SIX5, SIX6, TGIF1, TGIF2, TGIF2LX, TGIF2LY, TLX1, TLX2, TLX3, TPRX1, UNCX, VAX1, VAX2, VENTX, VSX1, VSX2, ZFHX2, ZHX1
5. ZHX2, ZHX3

Category: Homeodomain